UDP-N-acetylglucosamine 4,6-dehydratase (configuration-retaining)
Rhea reaction RHEA:30823

Enzyme classification: EC 4.2.1.135, UDP-N-acetylglucosamine 4,6-dehydratase (configuration-retaining)
Equation: UDP-N-acetyl-alpha-D-glucosamine = UDP-2-acetamido-2,6-dideoxy-alpha-D-xylo-hex-4-ulose + H2O
Left side:
- UDP-N-acetyl-alpha-D-glucosamine [UDP-N-acetyl-α-D-glucosamine(2−)]: CHEBI:57705; formula C17H25N3O17P2, charge -2; SMILES CC(=O)N[C@H]1[C@@H](OP(=O)([O-])OP(=O)([O-])OC[C@H]2O[C@@H](n3ccc(=O)[nH]c3=O)[C@H](O)[C@@H]2O)O[C@H](CO)[C@@H](O)[C@@H]1O
Right side:
- UDP-2-acetamido-2,6-dideoxy-alpha-D-xylo-hex-4-ulose [UDP-2-acetamido-2,6-dideoxy-α-D-xylo-hex-4-ulose(2−)]: CHEBI:62375; formula C17H23N3O16P2, charge -2; SMILES CC(=O)N[C@H]1[C@@H](OP(=O)([O-])OP(=O)([O-])OC[C@H]2O[C@@H](n3ccc(=O)[nH]c3=O)[C@H](O)[C@@H]2O)O[C@H](C)C(=O)[C@@H]1O
- H2O [water]: CHEBI:15377; formula H2O, charge 0; SMILES O
Reaction SMILES (left to right): CC(=O)N[C@H]1[C@@H](OP(=O)([O-])OP(=O)([O-])OC[C@H]2O[C@@H](N3C=CC(=O)NC3=O)[C@H](O)[C@@H]2O)O[C@H](CO)[C@@H](O)[C@@H]1O>>CC(=O)N[C@H]1[C@@H](OP(=O)([O-])OP(=O)([O-])OC[C@H]2O[C@@H](N3C=CC(=O)NC3=O)[C@H](O)[C@@H]2O)O[C@H](C)C(=O)[C@@H]1O.[H]O[H]
Status: approved, chemically balanced.
Cross-references: MetaCyc RXN-13252; KEGG R10266

Enzymes curated in Swiss-Prot (2 proteins, 2 organisms):
- Campylobacter jejuni subsp. jejuni serotype O:2 (strain ATCC 700819 / NCTC 11168): pglF, UDP-N-acetyl-alpha-D-glucosamine C6 dehydratase (Q0P9D4; experimental; PMID:16286454)
- Pseudomonas aeruginosa: wbjB, UDP-N-acetylglucosamine 4,6-dehydratase (inverting) (Q9XC61; physiological direction left-to-right; experimental; PMID:15778500)

Literature: PMID:16286454, PMID:17087520, PMID:15778500
